Il4ra+Il13ra1
Organism: Mus musculus

Ligands in cell-cell communication lists:
- Il13 (Interleukin-13): listed by CellChatDB v2; IL4 signalling; secreted signaling; KEGG: mmu04060
- Il4 (Interleukin-4): listed by CellChatDB v2; IL4 signalling; secreted signaling; KEGG: mmu04060